Ortholog: N-acetylglutamate synthase
KEGG ortholog K22477
Symbol: argO
EC: 2.3.1.1

[Reactions catalysed]
* Acetyl-CoA + L-Glutamate <=> CoA + N-Acetyl-L-glutamate (R00259)

[Pathways]
* Arginine biosynthesis (map00220)
* Metabolic pathways (map01100)
* Biosynthesis of secondary metabolites (map01110)
* 2-Oxocarboxylic acid metabolism (map01210)
* Biosynthesis of amino acids (map01230)

[Modules]
* Ornithine biosynthesis, glutamate => ornithine (M00028)

[Functional classification]
* Enzymes > 2. Transferases > 2.3  Acyltransferases > 2.3.1  Transferring groups other than aminoacyl groups > 2.3.1.1  amino-acid N-acetyltransferase

[Genes in model organisms]
* Pseudomonas aeruginosa PAO1: PA4534

[Cross-references]
* COG: COG0456
* GO: 0004042

[References]
* Hani EK et al. Arginine biosynthesis in Campylobacter jejuni TGH9011: determination of the argCOBD cluster. Can J Microbiol 45:959-69 (1999) doi:10.1139/w99-095
